Reaction: 2 nitric oxide (MNXM1107902) + NADP(+) (MNXM5) + 2 L-citrulline (MNXM732471) = 2 N(5)-[(Z)-amino(hydroxyimino)methyl]ornithine (MNXM727823) + O2 (MNXM735438) + NADPH (MNXM738702)
Not balanced or not checked.
Compounds:
- nitric oxide (MNXM1107902; chebi:16480), NO, charge 0, SMILES [N]=O
- NADP(+) (MNXM5; chebi:58349), C21H25N7O17P3, charge -3, SMILES NC(=O)C1=CC=C[N+]([C@@H]2O[C@H](COP(=O)([O-])OP(=O)([O-])OC[C@H]3O[C@@H](N4C=NC5=C4N=CN=C5N)[C@H](OP(=O)([O-])[O-])[C@@H]3O)[C@@H](O)[C@H]2O)=C1
- L-citrulline (MNXM732471; chebi:57743), C6H13N3O3, charge 0, SMILES NC(=O)NCCC[C@H]([NH3+])C(=O)[O-]
- N(5)-[(Z)-amino(hydroxyimino)methyl]ornithine (MNXM727823; chebi:7101), C6H14N4O3, charge 0, SMILES N/C(=N/O)NCCCC(N)C(=O)O
- O2 (MNXM735438; chebi:15379), O2, charge 0, SMILES O=O
- NADPH (MNXM738702; chebi:57783), C21H26N7O17P3, charge -4, SMILES NC(=O)C1=CN([C@@H]2O[C@H](COP(=O)([O-])OP(=O)([O-])OC[C@H]3O[C@@H](N4C=NC5=C4N=CN=C5N)[C@H](OP(=O)([O-])[O-])[C@@H]3O)[C@@H](O)[C@H]2O)C=CC1

The same reaction in each source database:
- BiGG: 2 L-Citrulline + 3 H+ + Nicotinamide adenine dinucleotide phosphate + 2 Nitric oxide = Nicotinamide adenine dinucleotide phosphate - reduced + O2 O2 + 2 N-(omega)-Hydroxyarginine

Names: N-omega-Hydroxyarginine NADPH oxygen oxidoreductase

Source identifiers: BiGG NOS3
MetaNetX MNXR159792
